Functional genomics of Lactobacillus casei establishment in the gut
Functional genomics of Lactobacillus casei establishment in the gut. Hélène Licandro-Seraut, et al. Proc Natl Acad Sci U S A. 2014 Jul 29;111(30):E3101-E3109. PMC4121828, F6

L. casei genes of amino acid metabolism and their role in L. casei establishment in the gut. (A) Metabolic pathway context. (B) Genetic environment. Genes needed for gut persistence are in red letters; genes not needed are in green letters; genes for which no mutant was found in the library (genes not tested) are in black letters.

Automatic matches of the figure's words to Homo sapiens gene names (unchecked): SELL
